# ARID3A (AT-rich interaction domain 3A)

Organism: Homo sapiens
Source: OmniPath curated transcription factor targets

Targets, with the resources that list them (8):
- CDC6 (cell division cycle 6): CollecTRI, DoRothEA, TRRUST; PMID 23659165
- PML (PML nuclear body scaffold): CollecTRI, DoRothEA, TRRUST; PMID 22010578
- CDK1 (cyclin dependent kinase 1): CollecTRI, DoRothEA, TRRUST; PMID 23659165
- CR2 (complement C3d receptor 2): CollecTRI, DoRothEA, TRRUST; PMID 19487031
- RBL1 (RB transcriptional corepressor like 1): CollecTRI, DoRothEA, TRRUST; PMID 23659165
- P0DOX3: SIGNOR; PMID 16738337
- E2F1 (E2F transcription factor 1): CollecTRI, DoRothEA, TRRUST; PMID 23659165
- P0DOX6: SIGNOR; PMID 16738337
